Relations of Homo sapiens RPGRIP1 in Comparative Toxicogenomics Database, through Pathway Commons

RPGRIP1 is affected by 2,2',4,4',5,5'-hexachlorobiphenyl [PMID 23146750]; 2,2',4,4'-Tetrabromodiphenyl ether [PMID 23146750]; N(alpha)-methyl-L-tryptophan [PMID 31054353]; PhIP [PMID 20816883]; S-(1,2-dichlorovinyl)-L-cysteine [PMID 35811015]; all-trans-retinoic acid [PMID 23830798]; benzo[a]pyrene [PMID 27901495]; cadmium atom [PMID 35301059]; lipopolysaccharide [PMID 35811015]; ozone [PMID 35430440]; silicon dioxide [PMID 25895662].